# HrcA regulon

Organism: Lactobacillus delbrueckii subsp. bulgaricus ATCC BAA-365
Source: RegPrecise 3
Regulator type: Transcription factor
Regulation mode: repressor
Size: 9 genes in 5 operons
Method: comparative genomics reconstruction; positions are relative to the first gene's start codon

Regulated operons:
- clpL. Site: TTAGCACTTGACTAACTAGAGTGCTAA at -201 (score 6.9). Genes: clpL (LBUL_0510): ATP-dependent Clp protease, ATP-binding subunit.
- hrcA-grpE-dnaK-dnaJ. Site: TTAGCATTCTCCTTGACTAACTGCTAA at -92 (score 5.7). Genes: hrcA (LBUL_1229): Heat shock response transcriptional regulator HrcA, HrcA family; grpE (LBUL_1228): Heat shock protein GrpE; dnaK (LBUL_1227): Chaperone protein DnaK; dnaJ (LBUL_1226): Chaperone protein DnaJ.
- clpP. Site: TTAGCACTGTATCTAAATGAGTGCTAA at -49 (score 7.1). Genes: clpP (LBUL_0559): ATP-dependent Clp protease proteolytic subunit (EC 3.4.21.92).
- hsp. Site: TTAGCAGTCAAAAAAGCTGAATGCTAA at -154 (score 6). Genes: hsp (LBUL_0243): Small heat shock protein.
- groS-groL. Sites: TTAGCACTCTCGACTAAAAAGTGCTAT at -140 (score 6.5); TTAGCACTTGATCAAGATGAGTGCTAA at -65 (score 6.7). Genes: groS (LBUL_1497): Heat shock protein 60 family co-chaperone GroES; groL (LBUL_1496): Heat shock protein 60 family chaperone GroEL.

Biological process: Heat shock response
Effector: Heat shock
Regulator family: HrcA
Regulator locus tag: LBUL_1229
Regulog: HrcA - Lactobacillaceae
